Complex: p53-Bcl-xL complex, DNA-damage induced
Species: Mus musculus
Database: CORUM
Description: In the presence of PUMA expression , the amount of p53 associated with Bcl-xL decreased after UV treatment, and this temporally correlated with the induction of apoptosis. PUMA may function to liberate p53 from Bcl-xL.
Functions: apoptotic process; cytoplasm
Purification: coimmunoprecipitation
Reference: PMID 16151013

Subunits (2):
- Bcl2l1 (BCL2-like 1): Bcl-2-like protein 1
- Trp53 (transformation related protein 53): Cellular tumor antigen p53
